Prostaglandin E2 Receptor 4 (EP4) Affects Trophoblast Functions via Activating the cAMP-PKA-pCREB Signaling Pathway at the Maternal-Fetal Interface in Unexplained Recurrent Miscarriage
Prostaglandin E2 Receptor 4 (EP4) Affects Trophoblast Functions via Activating the cAMP-PKA-pCREB Signaling Pathway at the Maternal-Fetal Interface in Unexplained Recurrent Miscarriage. Lin Peng, et al. Int J Mol Sci. 2021 Sep;22(17):9134. PMC8430623, F6

The possible role of EP4 in trophoblasts of unexplained recurrent miscarriage (uRM). Inhibiting the EP4 signaling pathway reduces the activity of the cAMP-PKA-pCREB signaling pathway, which can eventually lead to depressing the production of progesterone, β-hCG and IL-6. Downregulated of EP4 decreased proliferation and increased apoptosis in trophoblasts. These abnormal changes in trophoblasts may contribute to recurrent miscarriages.
